Organism: Homo sapiens
Assembly: Heterotetramer

Components:
CHP1 (Calcineurin B homologous protein 1, UniProt Q99653), 2 copies
SLC9A2 (Sodium/hydrogen exchanger 2, UniProt Q9UBY0), 2 copies

Rhea reactions: RHEA:29419
Evidence: biological system reconstruction evidence based on paralogy evidence used in manual assertion (ECO:0005546)
References: PMID 17050540, PMID 34108458

Complex: Sodium/proton exchanger complex, NHE2-CHP1 variant
Complex Portal accession: CPX-26469

Electroneutral ATP-dependent, secondary active transporter present in the basolateral plasma membrane of polarized epithelia where it mediates the exchange of extracellular Na+ for intracellular H+ thus maintaining a neutral intracellular pH and cell volume.

Properties: The SLC9A2 molecules form a symmetrical dimer, linking via a region of their transmembrane domains. The two CHP1 molecules reside at opposite ends of the SCL9A2 dimer. When transitioning between on outward and inward state, the SLC9A2 dimerization domain remains fixed in position while the core domain undergoes up and down movement across the membrane.

Gene Ontology: basolateral plasma membrane (GO:0016323); cation-transporting ATPase complex (GO:0090533); sodium:proton antiporter activity (GO:0015385); intracellular sodium ion homeostasis (GO:0006883); regulation of intracellular pH (GO:0051453)